Kinetic measurements of one enzymatic reaction
Clostridium perfringens: exo-alpha-sialidase (EC 3.2.1.18), nanH (P10481). Source: A simple and specific assay of glycosyltransferase and glycosidase activities by an enzyme-linked immunosorbent assay method, and its application to assay of galactosyltransferase activity in sera from patients with cancer (PMID 1692829).
  - forward direction; pH 5.5, 37 °C; Km(Neu5Ac-alpha2->6Gal-beta1->4GlcNAc-beta1->3Gal-beta1->4Glc-beta1->1'Cer) 0.0091 M, concentration(Neu5Ac-alpha2->6Gal-beta1->4GlcNAc-beta1->3Gal-beta1->4Glc-beta1->1'Cer) 0 to 0.025 M, concentration(unknown compound) 8.333e-08 katal l^-1

Reaction: H2O + Neu5Ac-alpha2->6Gal-beta1->4GlcNAc-beta1->3Gal-beta1->4Glc-beta1->1'Cer <-> N-Acetylneuraminate + Gal-beta1->4GlcNAc-beta1->3Gal-beta1->4Glc-beta1->1'Cer (SABIO-RK)
MetaNetX Reaction: MNXR132321